Organisms with evidence: Solanum habrochaites, Solanum pennellii, Solanum habrochaites, Solanum habrochaites, Solanum habrochaites, Solanum habrochaites
Source: PlantCyc 17.0

Reaction steps (part 2 of 2):
4. 3-(2-methylbutanoyl)-4-(3-methylbutanoyl)sucrose + lauroyl-CoA => 3'-dodecanoyl-3-(2-methylbutanoyl)-4-(3-methylbutanoyl)sucrose + coenzyme A (EC 2.3.1)
   enzyme: sucrose 3-(2-methyl)butyryl-4-isovaleroyl-3'-lauroyltransferase, encoded by ASAT3-F; inhibited by lauroyl-CoA; evidence: PMID 25862303. Note: A number of ASAT3-like genes have been identified in the genome of Solanum habrochaites in various accessions indicating that the encoded acyltransferases are responsible for the diversity of acylsucroses with a broad scope of acylation pattern in the furanose moiety of the sucrose backbone [PMID 23054567, 25862303]. The accession 1777 of Solanum habrochaites expressed two ASAT3 genes, one which fell in a gene cluster of a phylogenetic tree characterized by primarily pyranose (P) acylation, i.e. ASAT3-P and one (ASAT3-F) which was able to decorate the furanose (F) moiety in the diverse acylsucroses found in this species. The molecular function of the ASAT3-F gene encoding protein was investigated in in vitro assays with recombinant enzyme purified from the heterologous host E. coli. It could be shown that ASAT3-F was able to acylate the furanose 3'-position of sucrose-3-(2-methyl)butyryl-4-isovalerate using isovaleryl-CoA as acyl donor forming sucrose-3-(2-methyl)butyryl-4-isovaleroyl-3'-isovalerate in the process. Furthermore, the ASAT3-F encoded protein of the accession 1777 also utilized lauroyl-CoA as acyl donor and fenerated sucrose-3-(2-methyl)butyryl-4-isovaleroyl-3'-laurate from sucrose-3-(2-methyl)butyryl-4-isovalerate. The ASAT3-F encoded protein from Solanum habrochaites accession 1777 was substrate inhibited by lauroyl-CoA (Ki = 5.5 uM) whereas isovaleryl-CoA did not inhibit the respective acylation reaction.
   enzyme: sucrose 3-(2-methyl)butyryl-4-isovaleroyl-3'-lauroyltransferase, encoded by ASAT3-F; inhibited by lauroyl-CoA; evidence: PMID 25862303. Note: The genome of Solanum habrochaites has been shown to contain a number of ASAT3-like proteins in various accessions of this species which most likely contributes to the observed diversity of acylsucroses, which is especially manifested in the acyl decoration of furanose moiety of the sucrose scaffold [PMID 23054567, 25862303]. The accession 1731 of Solanum habrochaites expressed two ASAT3 genes, one which fell in a gene cluster of a phylogenetic tree characterized by primarily pyranose (P) acylation, i.e. ASAT3-P and one (ASAT3-F) which was responsible for acylating the furanose (F) moiety in the diverse acylsucroses found in this species. The molecular function of the ASAT3-F gene encoding protein from the Solanum habrochaites 1731 accession was characterized in in vitro assays. The ASAT3-F gene was expressed in E. coli, purified and subjected to biochemical assays to determine substrate specificity. It could be shown that ASAT3-F was able to both acylate the furanose 3'-position of the pyranose ring of sucrose-3-(2-methyl)butyryl-4-isovalerate with either isovaleryl-CoA as acyl donor forming sucrose-3-(2-methyl)butyryl-4-isovaleroyl-3'-isovalerate, or lauroyl-CoA generating sucrose-3-(2-methyl)butyryl-4-isovaleroyl-3'-laurate in the process. The ASAT3-F encoded protein from Solanum habrochaites accession 1731 was substrate inhibited by both lauroyl-CoA (Ki = 5.2 uM) and isovaleryl-CoA (Ki = 250 uM).
   follows step 1
5. 3'-dodecanoyl-3-(2-methylbutanoyl)-4-(3-methylbutanoyl)sucrose + acetyl-CoA => 2-acetyl-3'-dodecanoyl-3-(2-methylbutanoyl)-4-(3-methylbutanoyl)sucrose + coenzyme A (EC 2.3.1)
   enzyme: sucrose 3-(2-methyl)butyryl-4-isovaleroyl-3'-lauroyl-2-acetyltransferase, encoded by ASAT4; evidence: PMID 23054567. Note: A number of ASAT4-like genes have been identified in the genome of Solanum habrochaites in various accessions indicating that the encoded acetyltransferases are adding to the observed diversity of. The accession 2098 of Solanum habrochaites expressed an ASAT4 gene (formerly referred to AT2) which was able to acetylate the pyranose moiety of the diverse acylsucroses found in this species. The molecular function of the ASAT4 gene encoding protein was demonstrated in in vitro assays with recombinant enzyme purified from the yeast Pichia pastoris. It could be shown that the ASAT4 encoded enzyme was able to acetylate the pyranose 2-position of sucrose-3-(2-methyl)butyryl-4-isovaleroyl-3'-laurate using acetyl-CoA as acyl donor and forming sucrose-2-acetyl-3-(2-methyl)butyryl-4-isovaleroyl-3'-laurate in the process.
   enzyme: sucrose 3-(2-methyl)butyryl-4-isovaleroyl-3'-lauroyl-2-acetyltransferase, encoded by ASAT4; evidence: PMID 23054567. Note: A number of ASAT4-like genes have been identified in the genome of Solanum habrochaites in various accessions indicating that the encoded acetyltransferases are adding to the observed diversity of. The accession 1777 of Solanum habrochaites expressed an ASAT4 gene (formerly referred to AT2) which was able to acetylate the pyranose moiety of the diverse acylsucroses found in this species. The molecular function of the ASAT4 gene encoding protein was demonstrated in in vitro assays with recombinant enzyme purified from the yeast Pichia pastoris. It could be shown that the ASAT4 encoded enzyme from Solanum habrochaites accession 1777 was able to acetylate the pyranose 2-position of sucrose-3-(2-methyl)butyryl-4-isovaleroyl-3'-laurate using acetyl-CoA as acyl donor and forming sucrose-2-acetyl-3-(2-methyl)butyryl-4-isovaleroyl-3'-laurate in the process.
   enzyme: sucrose 3-(2-methyl)butyryl-4-isovaleroyl-3'-lauroyl-2-acetyltransferase, encoded by ASAT4; evidence: PMID 23054567. Note: A number of ASAT4-like genes have been identified in the genome of Solanum habrochaites in various accessions indicating that the encoded acetyltransferases are adding to the observed diversity of. The accession 1731 of Solanum habrochaites expressed an ASAT4 gene (formerly referred to AT2) which was able to acetylate the pyranose moiety of the diverse acylsucroses found in this species. The molecular function of the ASAT4 gene encoding protein was demonstrated in in vitro assays with recombinant enzyme purified from the yeast Pichia pastoris. It could be shown that the ASAT4 encoded enzyme from Solanum habrochaites accession 1731 was able to acetylate the pyranose 2-position of sucrose-3-(2-methyl)butyryl-4-isovaleroyl-3'-laurate using acetyl-CoA as acyl donor and forming sucrose-2-acetyl-3-(2-methyl)butyryl-4-isovaleroyl-3'-laurate in the process.
6. 4-(3-methylbutanoyl)sucrose + 3-methylbutanoyl-CoA => 2,4-di(3-methylbutanoyl)sucrose + coenzyme A (EC 2.3.1)
   enzyme: sucrose 4-isovaleroyl-2-isovaleroyltransferase, encoded by ASAT3-P; evidence: PMID 25862303. Note: A number of ASAT3-like genes have been identified in the genome of Solanum habrochaites in various accessions indicating that the encoded acyltransferases are responsible for the diversity of acylsucroses with a broad scope of acylation pattern in the furanose moiety of the sucrose backbone [PMID 23054567, 25862303]. The accession 1777 of Solanum habrochaites expressed two ASAT3 genes, one which fell in a gene cluster of a phylogenetic tree characterized by primarily pyranose (P) acylation, i.e. ASAT3-P and one (ASAT3-F) which was able to decorate the furanose (F) moiety in the diverse acylsucroses found in this species. The molecular function of the ASAT3-P gene encoding protein was investigated in in vitro assays with recombinant enzyme purified from the heterologous host E. coli. It could be shown that ASAT3-P was able to acylate the 2-position of the pyranose ring of sucrose-4-isovalerate using isovaleryl-CoA as acyl donor forming sucrose-2,4-diisovalerate in the process. Furthermore, it appears that the ASAT3-P enzyme of the accession 1777 expresses probably an double activity by subsequent acylation of sucrose-3-(2-methyl)butyryl-4-isovalerate with isovaleryl-CoA generating sucrose-3-(2-methyl)butyryl-4-isovaleroyl-3'-isovalerate and, using the same acyl donor, to form sucrose-3-(2-methyl)butyryl-4-isovaleroyl-1'-isovaleroyl-3'-isovalerate from sucrose-3-(2-methyl)butyryl-4-isovaleroyl-3'-isovalerate.
   enzyme: sucrose 4-isovaleroyl-2-isovaleroyltransferase, encoded by ASAT3-P; evidence: PMID 25862303. Note: A number of ASAT3-like genes have been identified in the genome of Solanum habrochaites in various accessions assumed to be responsible for giving rise to a multitude of acylsucroses with diverse acylation of the furanose moiety of the sucrose backbone [PMID 23054567, 25862303]. The accession 2098 of Solanum habrochaites expressed a ASAT3 gene which fell in a gene cluster of a phylogenetic tree characterized by primarily pyranose (P) acylation, but was also able to decorate the furanose (F) moiety in the diverse acylsucroses found in this species. The molecular function of the ASAT3-P gene encoding protein was investigated in vitro with recombinant enzyme purified from the heterologous host E. coli. It could be shown that ASAT3-P was able to acylate the 2-position of the pyranose ring of sucrose-4-isovalerate using isovaleryl-CoA as acyl donor forming sucrose-2,4-diisovalerate in the process. Furthermore, it appears that the ASAT3-P enzyme expresses probably an double activity by subsequent acylation of sucrose-3-(2-methyl)butyryl-4-isovalerate with isovaleryl-CoA generating sucrose-3-(2-methyl)butyryl-4-isovaleroyl-3'-isovalerate and, using the same acyl donor, to form sucrose-3-(2-methyl)butyryl-4-isovaleroyl-1'-isovaleroyl-3'-isovalerate from sucrose-3-(2-methyl)butyryl-4-isovaleroyl-3'-isovalerate.
   enzyme: sucrose 4-isovaleroyl-2-isovaleroyltransferase, encoded by ASAT3-P; evidence: PMID 25862303. Note: The genome of Solanum habrochaites contains multiple ASAT3-like proteins in various accessions of this species which is assumed to be responsible for giving rise to the observed diversity of acylsucroses with respect to the acyl decoration of furanose [PMID 23054567, 25862303]. The accession 2861 of Solanum habrochaites expressed two ASAT3 genes, one which fell in a gene cluster of a phylogenetic tree characterized by primarily pyranose (P) acylation, i.e. ASAT3-P and one (ASAT3-F) which was able to decorate the furanose (F) moiety in the diverse acylsucroses found in this species. The molecular function of the ASAT3-P gene encoding protein from the Solanum habrochaites 2861 accession was investigated in vitro with recombinant enzyme purified from the heterologous host E. coli. It could be shown that ASAT3-P was able to acylate the 2-position of the pyranose ring of sucrose-4-isovalerate using isovaleryl-CoA as acyl donor forming sucrose-2,4-diisovalerate in the process.
   enzyme: sucrose 4-isovaleroyl-2-O-isovaleroyltransferase [Solanum pennellii], encoded by ASAT3; evidence: PMID 25862303, 20113441. Note: The orthologous gene of the Solanum lycopersicum ASAT3 gene identified in the genome of Solanum pennellii and also referred to as ASAT3, has been found to encode for an acyltransferase with a divergent enzyme activity in comparison to the Solanum lycopersicum ASAT3 protein. Biochemical assays with purified Solanum pennellii ASAT3 encoded enzyme recombinant obtained from E. coli demonstrated the inability of this enzyme to accept diacylsucrose metabolites as substrates. Instead, monoacylated sucrose such as sucrose-4-isovalerate was accepted and the ASAT3 encoded protein from Solanum pennellii was shown to acylate the 2-position of the pyranose moiety using either isovaleryl-CoA or isobutanoyl-CoA as acyl donor to produce sucrose-2,4-diisovalerate and sucrose-2-isobutyryl-4-isovalerate, respectively. The in vitro assays did correspond with the in vivo found metabolites in Solanum pennellii which were shown to be not acylated on the furanose moiety of sucrose and do not have a acetyl group associated to the C-2 position of the pyranose ring.
   enzyme: sucrose 4-isovaleroyl-2-isovaleroyltransferase, encoded by ASAT3-P; evidence: PMID 25862303. Note: The genome of Solanum habrochaites has been shown to contain a number of ASAT3-like proteins in various accessions of this species which most likely contributes to the observed diversity of acylsucroses, which is especially manifested in the acyl decoration of furanose moiety of the sucrose scaffold [PMID 23054567, 25862303]. The accession 1731 of Solanum habrochaites expressed two ASAT3 genes, one which fell in a gene cluster of a phylogenetic tree characterized by primarily pyranose (P) acylation, i.e. ASAT3-P and one (ASAT3-F) which was responsible for acylating the furanose (F) moiety in the diverse acylsucroses found in this species. The molecular function of the ASAT3-P gene encoding protein from the Solanum habrochaites 1731 accession was characterized in in vitro assays with recombinant enzyme produced in and purified from the heterologous host E. coli. It could be shown that ASAT3-P was able to acylate the 2-position of the pyranose ring of sucrose-4-isovalerate using isovaleryl-CoA as acyl donor forming sucrose-2,4-diisovalerate in the process.
7. sucrose + 3-methylbutanoyl-CoA => 4-(3-methylbutanoyl)sucrose + coenzyme A (EC 2.3.1)
   enzyme: sucrose 4-O-isovaleryltransferase [Solanum lycopersicum], encoded by ASAT1; evidence: PMID 16616872, 26715757. Note: A functional genomics approach was used to identify genes encoding for potential acyltransferases of the BAHD family able to decorate the backbone of sucrose and forming the specialized acylsucrose metabolites abundantly found in trichomes of members of the Solanaceae family. Metabolic profiling of RNAi silenced Solanum lycopersicum plants indicated the gene ASAT1 (Solyc12g006330) as the acyltransferase involved in the first acylation step because no acylsucrose intermediates usually decorated with up to four acyl-groups have been detected in those RNAi silenced plants. In addition, ASAT1 was recombinant expressed in E. coli, purified to homogeneity and investigated in biochemical assays to determine catalytic properties and substrate specificities. The biochemical tests also showed the instability of the formed monoacylated compounds which spontaneously hydrolyzed into sucrose and the corresponding acyl group when no further decoration of the sucrose backbone by subsequent acyltransferases occurred. Moreover, RNA sequence analysis and the use of GFP (green fluorescent protein) - β-glucuronidase (GFP-GUS) reporter genes showed a high accumulation and expression of ASAT1 in the Solanum lycopersicum I/IV trichomes, the location where the biosynthesis of acylsucrose metabolites takes place. The use of transformed (RNAi) Solanum lycopersicum plants and biochemical assays confirmed that ASAT1 encoded for an acyltransferase that catalyzed the first acylation of sucrose with a variety of acyl-CoA's. It was shown that ASAT1 was able to monoacylate sucrose on the 4-position of the pyranose ring with isobutanoyl-CoA to form sucrose-4-isobutanoate, with isovaleryl-CoA forming sucrose-4-isovalerate, with 2-methylbutanoyl-CoA generating sucrose-4-(2-methyl)butanoate, using decanoyl-CoA to form sucrose-4-decanoate and finally utilizing lauroyl-CoA to form sucrose mono-4-lauroate. The latter, i.e. lauroyl-CoA was also found to inhibit the acylation reaction with increasing substrate concentration.
   enzyme: sucrose 4-O-isovaleryltransferase [Solanum pennellii], encoded by ASAT1; evidence: PMID 16616872, 26715757. Note: A functional genomics approach was used to identify genes encoding for potential acyltransferases of the BAHD family able to decorate the backbone of sucrose and forming the specialized acylsucrose metabolites abundantly found in trichomes of members of the Solanaceae family. The Solanum pennellii Sp-ASAT1 gene is orthologous to the Solanum lycopersicum Sl-ASAT1 gene. It has a 97.0% amino acid identity with Sl-ASAT1 and been shown to encode for an enzyme that catalyzes the acylation of the 4-position on the pyranose ring of sucrose with a variety of acyl-CoA's, i.e. with isovaleryl-CoA forming sucrose-4-isovalerate, and isobutanoyl-CoA to form sucrose-4-isobutanoate, with 2-methylbutanoyl-CoA generating sucrose-4-(2-methyl)butanoate, using decanoyl-CoA to form sucrose-4-decanoate and finally utilizing lauroyl-CoA to form sucrose mono-4-lauroate.
8. 4-(3-methylbutanoyl)sucrose + isobutanoyl-CoA => 2-isobutanoyl-4-(3-methylbutanoyl)sucrose + coenzyme A (EC 2.3.1)
   enzyme: sucrose 4-isovaleroyl-2-O-isobutyryltransferase [Solanum pennellii], encoded by ASAT3; evidence: PMID 25862303, 20113441. Note: The orthologous gene of the Solanum lycopersicum ASAT3 gene identified in the genome of Solanum pennellii and also referred to as ASAT3, has been found to encode for an acyltransferase with a divergent enzyme activity in comparison to the Solanum lycopersicum ASAT3 protein. Biochemical assays with purified Solanum pennellii ASAT3 encoded enzyme recombinant obtained from E. coli demonstrated the inability of this enzyme to accept diacylsucrose metabolites as substrates. Instead, monoacylated sucrose such as sucrose-4-isovalerate was accepted and the ASAT3 encoded protein from Solanum pennellii was shown to acylate the 2-position of the pyranose moiety using either isovaleryl-CoA or isobutanoyl-CoA as acyl donor to produce sucrose-2,4-diisovalerate and sucrose-2-isobutyryl-4-isovalerate, respectively. The in vitro assays did correspond with the in vivo found metabolites in Solanum pennellii which were shown to be not acylated on the furanose moiety of sucrose and do not have a acetyl group associated to the C-2 position of the pyranose ring.

Genes (6): ASAT2, ASAT3, ASAT3-P, ASAT3-F, ASAT4, ASAT1

Pathway name: superpathway of acylsucrose biosynthesis (wild tomato) (part 2 of 2)
